pancreatic carcinoma
Homo sapiens, PhosphoSitePlus disease-associated sites

Proteins with increased modification (4):
- DNM1L (dynamin 1L): S616-p increased (human pancreatic ductal adenocarcinoma); PMID 25658205
- ENO1 (enolase 1): K221-ac increased (sites phosphorylated in pancreatic ductal adenocarcinoma (PDAC) cells and not in normal pancreatic duct cells); K105-ac increased (sites phosphorylated in pancreatic ductal adenocarcinoma (PDAC) cells and not in normal pancreatic duct cells); K285-ac increased (sites phosphorylated in pancreatic ductal adenocarcinoma (PDAC) cells and not in normal pancreatic duct cells); K262-ac increased (sites phosphorylated in pancreatic ductal adenocarcinoma (PDAC) cells and not in normal pancreatic duct cells); K103-ac increased (sites phosphorylated in pancreatic ductal adenocarcinoma (PDAC) cells and not in normal pancreatic duct cells); K28-ac increased (sites phosphorylated in pancreatic ductal adenocarcinoma (PDAC) cells and not in normal pancreatic duct cells); K239-ac increased (sites phosphorylated in pancreatic ductal adenocarcinoma (PDAC) cells and not in normal pancreatic duct cells); K330-ac increased (sites phosphorylated in pancreatic ductal adenocarcinoma (PDAC) cells and not in normal pancreatic duct cells); K256-ac increased (sites phosphorylated in pancreatic ductal adenocarcinoma (PDAC) cells and not in normal pancreatic duct cells); S419-p increased (presence of autoantibodies directed against phosphorylated S419 in patients with pancreatic cancer); PMID 20433201, 20455595
- GOT2 (glutamic-oxaloacetic transaminase 2): K159-ac increased; PMID 25755250
- PIP5K1C (phosphatidylinositol-4-phosphate 5-kinase type 1 gamma): Y639-p increased; PMID 28388589

Proteins with changes both ways (1):
- STAT3 (signal transducer and activator of transcription 3): Y705-p increased; S727-p decreased; PMID 18519681
